L-threo-3-Methylaspartate
KEGG compound C03618
Also called: (2S,3S)-3-Methylaspartate

## Properties
- Formula: C5H9NO4
- Exact mass: 147.0532
- Mol weight: 147.13

## Reactions
- L-threo-3-Methylaspartate <=> L-Glutamate (R00262, EC 5.4.99.1)
- L-threo-3-Methylaspartate <=> Mesaconate + Ammonia (R03696, EC 4.3.1.2)
- L-threo-3-Methylaspartate + 2-Oxoglutarate <=> Methyloxaloacetate + L-Glutamate (R04269)

## Pathways
- Glyoxylate and dicarboxylate metabolism (map00630)
- C5-Branched dibasic acid metabolism (map00660)
- Metabolic pathways (map01100)
- Microbial metabolism in diverse environments (map01120)
- Carbon metabolism (map01200)

## Modules
- Methylaspartate cycle (M00740)

## Cross-references
- PubChem: 6402
- PDB-CCD: 2AS[PDBj]
- NIKKAJI: J750.143I
